Pathway figure: The spinal microglial dynorphin A/K-opioid receptor/synaptic plasticity pathway for bulleyaconitine A (BAA) to produce antinociception in visceral hypersensitivity state
Paper: Bulleyaconitine A Inhibits Visceral Nociception and Spinal Synaptic Plasticity through Stimulation of Microglial Release of Dynorphin A. Sheng-Nan Huang, et al. Neural Plast. 2020;2020:1484087. PMC7262664, F7
Possible Homo sapiens genes, matched automatically to the figure's text: PDYN

Caption: Schematic illustration of the spinal microglial dynorphin A/κ-opioid receptor/synaptic plasticity pathway for bulleyaconitine A (BAA) to produce antinociception in visceral hypersensitivity state. BAA stimulates spinal microglia via a Gs/cAMP/PKA/p38β/CREB signaling transduction pathway to express and secret dynorphin A, which passes through the microglial neuronal synapse and acts on the presynaptic κ-opioid receptors. Following presynaptic κ-opioid receptor activation, the enhanced neuronal presynaptic glutamate transmission and consequent postsynaptic NMDA currents are reduced in the visceral hypersensitivity state, which leads to inhibition of central sensitization and visceral antinociception.
